SynGO synapse annotation of Nptx2
GO-CAM causal activity model. Organism: Rattus norvegicus.
Rationale: Narp, a secreted protein, accumulates at the surface of excitatory synapses on live labelled cultured neurons (Fig. 3). In immuno-EM, Narp1 labeling is predominant within the synaptic cleft (Fig. 6). Its localization to the postsynaptic specialization membrane is in agreement with the interaction of Narp with the extracellular domains of heterologously expressed GluA1/2/3 and its formation of a complex with GluA1 in the brain (Fig. 7, 8).. Experimental description: Methods: "Membrane preparations (P2) were prepared from 4- to 6-week-old rat hippocampus". "Cultures of postnatal rat spinal cord neurons (...) were prepared." 8/3/2017 Pim: -Species of My-NARP construct not stated in paper. Data on rat materials is sufficient for annotation, so rat species is approved for annotation. - Narp overexpression construct is of rat species (see info in ticket #312)
Gene products: Nptx2

Annotated activities:
1. activity of Nptx2 [cell-based assay, confocal microscopy, direct assay, electron microscopy, immunodetection assay, over expression analysis: PMID 10399937]
   occurs in: extrinsic component of postsynaptic specialization membrane (part of glutamatergic synapse (part of spinal cord)) [PMID 10399937]

2. activity of Nptx2 [cell-based assay, confocal microscopy, direct assay, electron microscopy, immunodetection assay, over expression analysis: PMID 10399937]
   occurs in: extrinsic component of postsynaptic specialization membrane (part of glutamatergic synapse (part of hippocampal formation)) [PMID 10399937]